Vitamin B6 metabolism in Acinetobacter baumannii AB5075
Subsystem of Curated model of A. baumannii AB5075 (BioModels MODEL2406250009), a genome-scale metabolic model of Acinetobacter baumannii AB5075. It holds 9 reactions and 5 genes.
The model assigns no subsystems; reactions are grouped by the KEGG pathway of their KEGG reaction, so a group may be only a fragment of its pathway.

reaction | equation | compartment | EC | gene rule | PMID
E4PD: Erythrose 4-phosphate dehydrogenase | D-Erythrose 4-phosphate + H2O + NAD+ <-> 4-Phospho-D-erythronate + 2 H+ + NADH | cytosol | 1.2.1.72 | ABUW_2747 | -
PERD: Erythronate 4-phosphate (4per) dehydrogenase | 4-Phospho-D-erythronate + NAD+ <-> H+ + NADH + 2-Oxo-3-hydroxy-4-phosphobutanoate | cytosol | 1.1.1.290 | ABUW_0947 | -
OHPBAT: O-Phospho-4-hydroxy-L-threonine:2-oxoglutarate aminotransferase | L-Glutamate + 2-Oxo-3-hydroxy-4-phosphobutanoate <-> 2-Oxoglutarate + O-Phospho-4-hydroxy-L-threonine | cytosol | 2.6.1.52 | ABUW_0969 | -
4HTHRS: 4-Hydroxy-L-threonine synthase | H2O + O-Phospho-4-hydroxy-L-threonine -> 4-Hydroxy-L-threonine + Phosphate | cytosol | 4.2.3.1, 4.2.3.- | ABUW_3637 | -
HYPOE: Hypothetical enyme | H2O + Pyridoxamine 5'-phosphate -> Phosphate + Pyridoxamine | cytosol | 3.1.3.74 | - | -
PDX5POi: Pyridoxine 5'-phosphate oxidase | O2 + Pyridoxine 5'-phosphate -> Hydrogen peroxide + Pyridoxal 5'-phosphate | cytosol | 1.4.3.5 | ABUW_0164 | -
PYAM5PO: Pyridoxamine 5'-phosphate oxidase | H2O + O2 + Pyridoxamine 5'-phosphate -> Hydrogen peroxide + Ammonium + Pyridoxal 5'-phosphate | cytosol | 1.4.3.5 | ABUW_0164 | -
PYDXNO: Pyridoxine oxidase | O2 + Pyridoxine -> Hydrogen peroxide + Pyridoxal | cytosol | 1.4.3.5, 1.1.3.12 | ABUW_0164 | -
PYDXK: Pyridoxal kinase | ATP + Pyridoxal -> ADP + H+ + Pyridoxal 5'-phosphate | cytosol | 2.7.1.35 | - | -